Compound: Salicylhydroxamic acid
KEGG compound C11343

[Properties]
Formula: C7H7NO3
Exact mass: 153.0426
Mol weight: 153.14

[Cross-references]
CAS: 89-73-6
PubChem: 13518
ChEBI: 45615
PDB-CCD: SHA[PDBj]
NIKKAJI: J5.157H
